Pathway figure: Visual pathways in birds
Paper: The Organization of Central Retinal Projections in Anna's Hummingbirds (Calypte anna) and Zebra Finches (Taeniopygia castanotis). Cristián Gutiérrez‐Ibáñez, et al. J Comp Neurol. 2025 Sep 05;533(9). PMC12413023, F1

Caption: Visual pathways in birds. (a) A reduced schematic shows the three major visual pathways in birds. The tectofugal pathway is shown in green, and the thalamofugal pathway is shown in yellow. (b) Two schematics compare the retinal inputs to the accessory optic system (AOS) and the pretectum in birds and mammals. In birds, displaced ganglion cells (DGCs) project to the nucleus of the basal optic root (nBOR), part of the AOS, and to the pretectal nucleus lentiformis mesencephali (LM). Additionally, LM receives projections from some regular retinal ganglion cells (RGCs). In mammals, the medial and dorsal terminal nuclei (MTN and DTN, respectively), which are part of the AOS, and the pretectal nucleus of the optic tract (NOT), receive projections from a specific type of direction‐selective RGCs (DSGCs). NOT additionally receives projections from a second type of retinal ganglion cells, ON–OFF DSGCs (Dhande et al. 2013). AOS accessory optic system; dLGN dorsal lateral geniculate nucleus; LM nucleus lentiformis mesencephali; MTN medial terminal nucleus; nBOR nucleus of the basal optic root; NOT nucleus of the optic tract
